Organism: Homo sapiens
Source: CollecTRI
Content: signed transcription factor to target gene interactions collected from curated and text-mined resources

Repressed targets (1):
- CDKN1A (cyclin dependent kinase inhibitor 1A): ExTRI, NTNU curated; PMID 17090534

Targets with no sign in the literature, counted as activated by default (1):
- WNT2 (Wnt family member 2): ExTRI; PMID 21083502

Transcription factor: SP5 (Sp5 transcription factor)
